“Components-targets-pathways” network
Exploration of the Molecular Basis of Forsythia Fruit in the Prevention and Treatment of Cholestatic Liver Injury through Network Pharmacology and Molecular Docking. Ke Fu, et al. Nutrients. 2023 May;15(9). PMC10180667, F4

Text mining of the figure suggests these Homo sapiens genes: GSK3B, CCNE1, PRKCA, PRKCZ, HIF1A, MAPK9, STAT1, MCL1, PDGFRB, SLC2A1, GCK, SERPINE1, NOS2, ITGB1, CDK2, TLR4, MMP2, CHUK, NFKB1, HSP90AA1, PIK3R1
